KCNJ6: innate immunity interactions
Curated in InnateDB. Organism: Homo sapiens.

- ADRB2 interacts with KCNJ6 (physical association). coimmunoprecipitation, epithelial cell, embryonic kidney cell line, PMID 12297500
- DRD4 interacts with KCNJ6 (physical association). coimmunoprecipitation, fibroblast, kidney, PMID 12297500
- KCNJ6 interacts with KCNJ3 (physical association). coimmunoprecipitation, fibroblast, kidney, PMID 12297500
- KCNJ6 interacts with KCNJ5 (physical association). coimmunoprecipitation, fibroblast, kidney, PMID 12297500
- KCNJ9 interacts with KCNJ6 (physical association). affinity chromatography technology, PMID 12297500; affinity chromatography technology, PMID 10956667; coimmunoprecipitation, fibroblast, kidney, PMID 12297500